Organism: Tremblaya princeps

Sub-pathway: L-arginine from L-ornithine and carbamoyl phosphate
Step 3 of 3: Argininosuccinate lyase, gene argH, UniProt Q8KTQ9, EC 4.3.2.1
  2-(N(omega)-L-arginino)succinate = fumarate + L-arginine [RHEA:24020]
  Location: Cytoplasm
  Evidence for the pathway: by sequence model

Pathway: L-arginine biosynthesis (amino-acid biosynthesis) in Tremblaya princeps.
